enabled by tp63 Drer
GO-CAM causal activity model. Organism: Danio rerio.

Activities:
1. activity of tp63 [mutant phenotype: PMID 31296872]
   part of: regulation of ectodermal cell fate specification [PMID 31296872]

Gene products: tp63